Organism: Streptomyces peucetius subsp. caesius

Member: Aklavinone 12-hydroxylase DnrF, gene dnrF, UniProt P72495, EC 1.14.13.180
  aklavinone + NADPH + O2 + H(+) = epsilon-rhodomycinone + NADP(+) + H2O [RHEA:37835] PMID:7961477
  Cofactors: FAD
Member: Cytochrome P-450 monooxygenase DoxA, gene doxA, UniProt Q93MI2, EC 1.14.13.181
  13-deoxydaunorubicin + NADPH + O2 + H(+) = 13-dihydrodaunorubicin + NADP(+) + H2O [RHEA:37851] PMID:5365804
  13-dihydrodaunorubicin + NADPH + O2 + H(+) = daunorubicin + NADP(+) + 2 H2O [RHEA:37847] PMID:5365804
  13-deoxycarminomycin + NADPH + O2 + H(+) = 13-dihydrocarminomycin + NADP(+) + H2O [RHEA:56360] PMID:5365804
  13-dihydrocarminomycin + NADPH + O2 + H(+) = carminomycin + NADP(+) + 2 H2O [RHEA:56364] PMID:5365804
  daunorubicin + NADPH + O2 + H(+) = doxorubicin + NADP(+) + H2O [RHEA:15717] PMID:5365804
  Cofactors: heme
  Location: Cytoplasm
  Function: Involved in the biosynthesis of the anthracyclines carminomycin, daunorubicin (daunomycin) and doxorubicin (adriamycin) which are aromatic polyketide antibiotics that exhibit high cytotoxicity and are widely applied in the chemotherapy of a variety of cancers. In vivo, DoxA catalyzes the C-13 hydroxylation of 13-deoxycarminomycin and 13-deoxydaunorubicin to yield 13-dihydrocarminomycin and 13-dihydrodaunorubicin, respectively, as well as the oxidation of these 13-dihydro-anthracyclines to their respective 13-keto forms, carminomycin and daunorubicin. In vivo, it also catalyzes the C-14 hydroxylation of daunorubicin to form doxorubicin. It can only use NADP. DoxA acts jointly with DnrV.

Pathway: carminomycin biosynthesis (antibiotic biosynthesis) in Streptomyces peucetius subsp. caesius.
